Organism: Homo sapiens

Regulation collected from pathway and interaction resources:
1. FOXP3 (Forkhead box protein P3) regulates transcription of [this gene product] [HTRIdb; PMID 20554955]

Intercellular roles and location: cell surface, extracellular, intracellular, plasma membrane, plasma membrane transmembrane, receptor, transmembrane

Target: GPR88
Identifier: Q9GZN0
Protein name: G protein-coupled receptor 88